Relations of Homo sapiens ATP6V1B2 in Comparative Toxicogenomics Database, through Pathway Commons

ATP6V1B2 is affected by 2,3,7,8-tetrachlorodibenzodioxine [PMID 23152189, 34747641]; 2-amino-14,16-dimethyloctadecan-3-ol [PMID 32044396]; 3-chloropropane-1,2-diol [PMID 27732882, 32702505, 34812491]; 4,4'-sulfonyldiphenol [PMID 31945527, 34186270]; Resveratrol [PMID 23557933]; acrolein [PMID 32699268]; aflatoxin B1 [PMID 19770486, 27153756]; all-trans-retinoic acid [PMID 33167477]; alpha-pinene [PMID 32699268]; antimycin A [PMID 33512557]; aristolochic acid A [PMID 33212167]; azoxystrobin [PMID 33512557]; benzatropine [PMID 34122009]; benzene [PMID 19162166]; benzo[a]pyrene [PMID 27901495]; bisphenol A [PMID 25181051, 29275510, 33221593, 33243503, 34186270]; bisphenol F [PMID 34186270]; cadmium atom [PMID 35301059]; chloropicrin [PMID 26352163]; clozapine [PMID 19441803, 34122009]; cobalt dichloride [PMID 19320972]; copper(II) oxide [PMID 22077320]; deguelin [PMID 33512557]; deoxynivalenol [PMID 33890134]; fenpyroximate [PMID 33512557].
ATP6V1B2 is affected by ginsenoside Rb1 [PMID 34812491]; ivermectin [PMID 32959892]; leflunomide [PMID 28988120]; nickel atom [PMID 23195993]; ozone [PMID 32699268]; picoxystrobin [PMID 33512557]; rotenone [PMID 33512557]; tebufenpyrad [PMID 33512557]; trichostatin A [PMID 28542535]; valproic acid [PMID 15901671, 23179753, 29154799]; volatile organic compound [PMID 32699268]; zinc dichloride [PMID 18947441].